superpathway of guanosine nucleotides degradation (plants) (MetaCyc pathway)

10 reactions in ModelSEED biochemistry, ordered through shared intermediates.

1. H2O + GMP <=> Phosphate + Guanosine
  Guanosine 5'-monophosphate phosphohydrolase, rxn00913; EC 3.1.3.5
2. H2O + Guanosine <=> D-Ribose + Guanine
  Guanosine ribohydrolase, rxn01226; EC 3.2.2.1, 3.2.2.8; dG'0 -1.0 +/- 0.7 kcal/mol (eQuilibrator)
3. H2O + H+ + Guanine <=> NH3 + XAN
  Guanine aminohydrolase, rxn01225; EC 3.5.4.3
4. H2O + NAD + XAN <=> NADH + H+ + Urate
  xanthine:NAD+ oxidoreductase, rxn01522; EC 1.1.1.204, 1.17.1.4
5. H2O + Xanthosine <=> D-Ribose + XAN
  Xanthosine ribohydrolase, rxn01545; EC 3.2.2.1, 3.2.2.8
6. H2O + Xanthosine <=> XAN + RIBOSE
  RXN0-363.c, rxn26066; EC 3.2.2.1
7. H2O + H+ + Guanosine => NH3 + Xanthosine
  Guanosine aminohydrolase, rxn01547; EC 3.5.4.15
8. H2O + Xanthosine => XAN + beta-D-Ribofuranose
  Xanthosine ribohydrolase, rxn15307; EC 3.2.2.1
9. H2O + Guanosine => Guanine + beta-D-Ribofuranose
  Guanosine ribohydrolase, rxn15229; EC 3.2.2.1; dG'0 -3.4 +/- 0.7 kcal/mol (eQuilibrator)
10. H2O + Guanosine => Guanine + RIBOSE
  guanosine hydrolase, rxn26067; EC 3.2.2.1; dG'0 -2.9 +/- 0.7 kcal/mol (eQuilibrator)

Classes: Guanosine Nucleotide Degradation; Urate Degradation; Purine Nucleotide Degradation; Nucleoside and Nucleotide Degradation; Aromatic Compound Degradation; Degradation/Utilization/Assimilation

Contained in: purine nucleotides degradation I (plants); superpathway of purines degradation in plants

Contains: guanosine nucleotides degradation I; guanosine nucleotides degradation II